Caption: Acetic acid is metabolized to acetyl-CoA with consumption of ATP in bovine hepatocytes, resulting in a significant elevation of the AMP/ATP ratio and the phosphorylation and activation of AMPKα. Activated AMPKα increases the expression and transcriptional activity of PPARα, thereby increasing the expression of lipolytic genes, including ACO, CPT1, CPT2, and L-FABP. AMPKα activation inhibits the expression and transcriptional activity of SREBP-1c and ChREBP, thereby reducing the expression of lipogenic genes, including ACC1, FAS, and SCD-1. In addition, activated AMPKα directly phosphorylates and inhibits ACC1. Consequently, acetic acid increases lipolysis and reduces lipid synthesis in bovine hepatocytes.
Paper: Acetic Acid Activates the AMP-Activated Protein Kinase Signaling Pathway to Regulate Lipid Metabolism in Bovine Hepatocytes. Xinwei Li, et al. PLoS One. 2013;8(7):e67880. PMC3701595, F8
Pathway figure: Acetic Acid Activates the AMP-Activated Protein Kinase Signaling Pathway to Regulate Lipid Metabolism in Bovine Hepatocytes
